Influenza virus nucleoprotein
KEGG ortholog K19391
Symbol: NP

Pathways:
  Viral genome structure (map03230)
  Viral replication (map03240)
  Virion - Influenza virus (map03261)
  Influenza A (map05164)

Networks:
  Influenza A virus (IAV) (nt06170)
  IAV NP to PKR-eIF2alpha signaling pathway (N00726)

Functional classification:
  KEGG Orthology (KO) > Brite Hierarchies > Viral protein families > Viral proteins
  Viral proteins > -ssRNA viruses > Influenza virus

References:
  Digard P et al. Modulation of nuclear localization of the influenza virus nucleoprotein through interaction with actin filaments. J Virol 73:2222-31 (1999) PMID:9971805
